diniconazole
Chrysemys picta, Comparative Toxicogenomics Database, MeSH C049346

Interactions in context:
- diniconazole inhibits the reaction [[6-fluorotestosterone co-treated with Norgestrel] binds to and results in increased activity of AR protein] (PMID 33049310)
